# Aldo signalling
Organism: Homo sapiens
Source: CellChatDB v2

Ligand -> receptor pairs (+ joins subunits):
- Aldo (made or released through CYP11B2) -> NR3C1 (non-protein signaling; PMID 28116713)
- Aldo (made or released through CYP11B2) -> NR3C2 (non-protein signaling; PMID 28116713)

Ligand-side genes: CYP11B2 (Cytochrome P450 11B2, mitochondrial)
Receptor genes: NR3C1 (Glucocorticoid receptor); NR3C2 (Mineralocorticoid receptor)